Organism: Drosophila melanogaster

Components:
1. CG34200 (UniProt Q6IGW6)
2. Tom7 (UniProt Q7K036)
3. CG32267 (UniProt Q8IRD0)
4. Tom20 (UniProt Q95RF6)
5. Tom40 (Mitochondrial import receptor subunit TOM40 homolog 1, UniProt Q9U4L6)
6. Tom70 (UniProt Q9VKC8)
7. mge (UniProt Q9VZL1)

Evidence: biological system reconstruction evidence based on inference from background scientific knowledge used in manual assertion (ECO:0005547)
References: PMID 36517509

Complex: TOM40 mitochondrial outer membrane translocase complex
Complex Portal accession: CPX-8921

Translocase in the outer mitochondrial membrane that mediates the import of precursor protein and mediates inset of some resident outer membrane proteins. Most mitochondrial proteins are synthesised in the cytosol, imported into mitochondria, sorted to one of the four sub-mitochondrial compartments, where they function, and attain their functional native conformation, which is often facilitated by assembly into the membrane or a multi-protein complex.

Properties: The TOMM40 complex contains two or three pores, each of which has a diameter of approximately 20A and with a highly negatively charged surface, consisting of 19 beta-strands arranged in a largely anti-parallel fashion. The negative charge of this channel may act to attract positively charged polypeptides, such as pre-sequences, to initiate translocation.

Gene Ontology: mitochondrial outer membrane (GO:0005741); protein insertion into mitochondrial outer membrane (GO:0045040); TOM complex (GO:0140596)